Organism: Flavobacterium johnsoniae UW101
Source: RegPrecise 3
Regulator type: Transcription factor
Regulation mode: repressor
Size: 2 genes in 1 operons
Method: comparative genomics reconstruction; positions are relative to the first gene's start codon

Regulated operons:
Operon prs-Fjoh_0754
  Sites: TTTGCGTAATTTTTACACAAA at -83 (score 6.7); TTTGCGTATAATTAACGCAAA at -31 (score 7)
  prs (Fjoh_0755): Ribose-phosphate pyrophosphokinase (EC 2.7.6.1)
  Fjoh_0754: hypothetical protein

Regulon: NrtR regulon
Biological process: NAD biosynthesis
Effector: Adenosine diphosphate ribose
Regulator family: NrtR
Regulator locus tag: Fjoh_0756
Regulog: NrtR - Flavobacteria
